HHIP-AS1 (Homo sapiens): relations recorded in Comparative Toxicogenomics Database
Pathway Commons computed the links between genes from records about chemicals. Many just mean that two genes share a chemical or a treatment in the cited papers.

HHIP-AS1 has its expression controlled by NOG [PMID 27188386].
HHIP-AS1 is affected by 2,2',5,5'-tetrachlorobiphenyl [PMID 36804509]; S-(1,2-dichlorovinyl)-L-cysteine [PMID 35811015]; butanal [PMID 26079696]; dorsomorphin [PMID 27188386]; lipopolysaccharide [PMID 35811015]; propofol [PMID 35238236]; valproic acid [PMID 24383497, 26272509, 27188386, 28001369].